GDP-alpha-D-mannose biosynthesis in Macaca fascicularis (Crab-eating macaque) (Cynomolgus monkey)

Class: Nucleotide-sugar biosynthesis

Sub-pathway: alpha-D-mannose 1-phosphate from D-fructose 6-phosphate
Step 1 of 2: Mannose-6-phosphate isomerase, gene MPI, UniProt Q8HXX2, EC 5.3.1.8
  D-mannose 6-phosphate = D-fructose 6-phosphate [RHEA:12356]
  Cofactors: Zn(2+)
  Location: Cytoplasm
  Function: Isomerase that catalyzes the interconversion of fructose-6-P and mannose-6-P and has a critical role in the supply of D-mannose derivatives required for many eukaryotic glycosylation reactions.
Step 2 of 2: Phosphomannomutase 2, gene PMM2, UniProt Q60HD6, EC 5.4.2.8
  alpha-D-mannose 1-phosphate = D-mannose 6-phosphate [RHEA:11140]
  Location: Cytoplasm
  Function: Involved in the synthesis of the GDP-mannose and dolichol-phosphate-mannose required for a number of critical mannosyl transfer reactions.
